Pathway figure: In the insulin-sensitive cell, activation of the PI3K/Akt insulin signaling pathway activates Akt which in turn phosphorylates GSK3 causing transient inhibition
Paper: Insulin signaling as a therapeutic mechanism of lithium in bipolar disorder. Iain H. Campbell, et al. Transl Psychiatry. 2022;12:350. PMC9424309, F2
Candidate Homo sapiens genes, from OCR of the figure and alias matching: IARS1, IRS1, IRS2, IRS4, PIK3CA, PIK3CB, PIK3CD, PIK3CG, PIK3R3, PIK3R4, PIK3R5, PIK3R6, PIK3R1, PIK3R2, AKT1, AKT2, AKT3, GSK3A, GSK3B, ATP8A2, PRRT2, PRKCA, PRKCB, PRKCD, PRKCE, PRKCG, PRKCH, PRKCI, PRKCQ, PRKCZ, PRKD3

Caption: Inhibition of GSK3 serves as a signal to activate downstream metabolic effects such as GLUT 4 mediated glucose uptake, glycogen synthesis, and mitochondrial respiration. In contrast, in the insulin-resistant cell PIP2 is cleaved to form DAG, activating PKC which phosphorylates and inhibits the insulin receptor. This inhibition of insulin signaling leaves GSK3 in a state of chronic overactivity with resultant deleterious effects on glucose metabolism and mitochondrial respiration. PI3K phosphatidylinositol 3-kinase, PIP2 phosphatidylinositol 4,5 bisphosphonate, PIP3 phosphatidylinositol 3,4,5 triphosphate, Akt protein Kinase B, GSK3 glycogen synthase kinase-3.
